MIBiG BGC0001533: borrelidin

Organism: Streptomyces rochei (NCBI taxon 1928)
Biosynthetic class: PKS
Locus: KT362046.1
Annotation: completeness unknown, quality questionable.

Compounds
- borrelidin: C28H43NO6, 489.3090 Da; SMILES [H][C@]1(CCC[C@H]1C(O)=O)[C@]1([H])C\C=C\C=C(C#N)/[C@H](O)[C@@H](C)C[C@H](C)C[C@H](C)C[C@H](C)[C@@H](O)CC(=O)O1; bioactivity: antibacterial, antifungal, cytotoxic; database ids npatlas:NPA011087

Genes, in cluster order
- ALV82340.1 (95 aa, + strand): hypothetical protein
- ALV82324.1 (868 aa, + strand): hypothetical protein
- ALV82339.1 (212 aa, - strand): diguanylate cyclase
- ALV82316.1 (322 aa, - strand): AraC family transcriptional regulator. predicted role: regulatory
- ALV82327.1 (276 aa, + strand): chloroperoxidase. predicted role: biosynthetic, additional; domains PF00561, Abhydrolase_6
- ALV82332.1 (168 aa, - strand): putative decarboxylase
- ALV82329.1 (324 aa, + strand): hypothetical protein. predicted role: other
- bor2B (ALV82314.1; 264 aa, - strand): thioesterase. predicted role: biosynthetic, additional; domain order Thioesterase
- bor2C (ALV82322.1; 265 aa, - strand): ketoreductase. predicted role: biosynthetic, additional; domain order PKS_KR
- bor2D (ALV82326.1; 250 aa, - strand): putative reductase. predicted role: biosynthetic, additional
- bor2E (ALV82328.1; 390 aa, - strand): putative muconate cyclo-isomerase/lactamase. predicted role: biosynthetic, additional
- bor2F (ALV82333.1; 272 aa, - strand): hypothetical protein. predicted role: biosynthetic, additional; domains PF00561, Abhydrolase_6
- bor2G (ALV82334.1; 539 aa, - strand): putative acetolactate synthase. predicted role: biosynthetic, additional; domains TPP_enzyme_N, TPP_enzyme_C
- bor2H (ALV82343.1; 675 aa, - strand): putative dehydratase
- bor2A1 (ALV82318.1; 838 aa, + strand): borrelidin type I polyketide synthase. predicted role: biosynthetic, additional; domain order PKS_AT - ACP - PKS_Docking_Cterm
- bor2A2 (ALV82346.1; 1573 aa, + strand): borrelidin type I polyketide synthase. predicted role: biosynthetic; domain order PKS_Docking_Nterm - PKS_KS(Modular-KS) - PKS_AT - PKS_KR - PKS_PP - PKS_Docking_Cterm
- bor2A3 (ALV82320.1; 3500 aa, + strand): borrelidin type I polyketide synthase. predicted role: biosynthetic; domain order PKS_Docking_Nterm - PKS_KS(Modular-KS) - PKS_AT - PKS_DH - PKS_KR - ACP - PKS_KS(Modular-KS) - PKS_AT - PKS_DH - PKS_KR - ACP - PKS_Docking_Cterm
- bor2A4 (ALV82341.1; 1620 aa, + strand): borrelidin type I polyketide synthase. predicted role: biosynthetic; domain order PKS_Docking_Nterm - PKS_KS(Modular-KS) - PKS_AT - PKS_KR - PKS_PP - PKS_Docking_Cterm
- bor2A5 (ALV82345.1; 2130 aa, + strand): borrelidin type I polyketide synthase. predicted role: biosynthetic; domain order PKS_Docking_Nterm - PKS_KS(Modular-KS) - PKS_AT - PKS_DH - PKS_ER - PKS_KR - PKS_PP - PKS_Docking_Cterm
- bor2A6 (ALV82335.1; 1742 aa, + strand): borrelidin type I polyketide synthase. predicted role: biosynthetic; domain order PKS_Docking_Nterm - PKS_KS(Modular-KS) - PKS_AT - PKS_KR - PKS_PP - Thioesterase
- bor2I (ALV82330.1; 396 aa, + strand): putative cytochrome P450. predicted role: biosynthetic, additional; domains p450
- bor2J (ALV82319.1; 454 aa, + strand): putative aminotransferase. predicted role: biosynthetic, additional; domain order Aminotran_3
- bor2K (ALV82323.1; 326 aa, + strand): putative oxidoreductase. predicted role: biosynthetic, additional; domain order PKS_ER
- bor2L (ALV82337.1; 556 aa, + strand): hypothetical protein
- bor2M (ALV82315.1; 305 aa, + strand): putative dehydrogenase. predicted role: biosynthetic, additional
- bor2N (ALV82347.1; 248 aa, + strand): putative 2-hydroxyhept-2,4-diene-1,7-dioate isomerase
- bor2O (ALV82331.1; 675 aa, + strand): threonyl-tRNA synthetase. predicted role: other
- ALV82344.1 (119 aa, - strand): hypothetical protein
- ALV82338.1 (127 aa, + strand): anti-sigma factor antagonist
- ALV82342.1 (82 aa, + strand): hypothetical protein
- ALV82317.1 (70 aa, + strand): hypothetical protein
- ALV82325.1 (153 aa, - strand): putative regulatory protein
- ALV82336.1 (160 aa, - strand): acetyltransferase
- ALV82321.1 (167 aa, - strand): hypothetical protein

References: PMID 27451447